Futile Metabolic Cycle of Fatty Acyl Coenzyme A (Acyl-CoA) Hydrolysis and Resynthesis in Corynebacterium glutamicum and Its Disruption Leading to Fatty Acid Production
A Futile Metabolic Cycle of Fatty Acyl Coenzyme A (Acyl-CoA) Hydrolysis and Resynthesis in Corynebacterium glutamicum and Its Disruption Leading to Fatty Acid Production. Masato Ikeda, et al. Appl Environ Microbiol. 2021 Feb;87(4):e02469-20. PMC7851686, F1

Lipid metabolism and its predicted regulatory mechanism in C. glutamicum. For fatty acid biosynthesis, C. glutamicum uses two type I fatty acid synthases (FAS-I), FasA and FasB, in addition to acetyl-CoA carboxylase (Acc), consisting of AccBC, AccD1, and AccE. The products of the FAS-I pathway are believed to be acyl-CoAs (), which are used for the synthesis of membrane phospholipids and the outer layer components mycolic acids. FasB is also involved in the synthesis of octanoic acid (C8), a precursor of lipoic acid (). This organism is naturally unable to degrade fatty acids, since three genes (gray arrows) responsible for the β-oxidation of fatty acids are missing from the C. glutamicum genome (). Based on knowledge of related bacteria, acyl-CoAs are thought to inhibit Acc, FasA, and FasB (, ). The repressor protein FasR, combined with the effector acyl-CoAs, represses the expressions for accD1, fasA, and fasB (, ). Repression and predicted inhibition are indicated by double lines. Arrows with solid and dotted lines represent single and multiple enzymatic processes, respectively. FadE, acyl-CoA dehydrogenase; EchA, enoyl-CoA hydratase; FadB, hydroxyacyl-CoA dehydrogenase; FadA, ketoacyl-CoA reductase; CM, cytoplasmic membrane; OL, outer layer.
